Organism: Mus musculus

Receptors in cell-cell communication lists:
- Chrm3 (Muscarinic acetylcholine receptor M3): listed by Baccin 2020, Cain 2020, Ding 2016, LIANA mouse consensus, OmniPath ligrecextra, Skelly 2018; membrane ligand; curators' verdict: not expressed; PMID 12799371
- Insr (Insulin receptor): listed by Cain 2020, LIANA mouse consensus, NicheNet v1, OmniPath ligrecextra, Skelly 2018; predicted; PMID 9197239
- Pld2 (Phospholipase D2): listed by Cain 2020, Ding 2016, LIANA mouse consensus, NicheNet v1, Skelly 2018
- Cd4 (T-cell surface glycoprotein CD4): listed by NicheNet v1; predicted
- Cd44 (CD44 antigen): listed by NicheNet v1; predicted
- Fas (Tumor necrosis factor receptor superfamily member 6): listed by NicheNet v1; predicted
- Hmmr (Hyaluronan mediated motility receptor): listed by NicheNet v1; predicted
- Itga4 (Integrin alpha-4): listed by NicheNet v1; predicted
- J3QK47: listed by OmniPath ligrecextra; stimulation; PMID 10801846, 11373276, 12519790
- Lrp5 (Low-density lipoprotein receptor-related protein 5): listed by NicheNet v1; predicted
- Mylk (Myosin light chain kinase, smooth muscle): listed by NicheNet v1; predicted
- Oprm1 (Mu-type opioid receptor): listed by NicheNet v1; predicted
- Vcam1 (Vascular cell adhesion protein 1): listed by NicheNet v1; predicted

Ligand: Arf1
Protein name: ADP-ribosylation factor 1